Relations of Homo sapiens SMAD3 in PhosphoSitePlus, through Pathway Commons

SMAD3 has its phosphorylation controlled by AKT1 [PMID 9380693, 10197981, 15241418, 15520018, 16156666, 19914168 and 9 more]; CDK2 [PMID 9380693, 10197981, 15241418, 15520018, 16156666, 18032789 and 13 more]; CDK4 [PMID 9380693, 10197981, 15241418, 15520018, 16156666, 18032789 and 27 more]; CDK8 [PMID 9380693, 10197981, 15241418, 15520018, 16156666, 18032789 and 13 more]; CDK9 [PMID 9380693, 10197981, 15241418, 15520018, 16156666, 18032789 and 13 more]; CSNK1G2 [PMID 18760948, 18794808]; MAPK1 [PMID 9380693, 10197981, 12193595, 15241418, 15520018, 16156666 and 19 more]; NLK [PMID 9380693, 10197981, 15241418, 15520018, 16156666, 18032789 and 11 more]; OXSR1 [PMID 9380693, 10197981, 15241418, 15520018, 16156666, 19914168 and 9 more].
SMAD3 has its state changed by MAPK1 [PMID 9380693, 10197981, 10934479, 11294908, 12193595, 12592392 and 25 more].